Multifidol (cpd07595) in ModelSEED biochemistry

formula C11H14O4, charge 0, mass 210.0; SMILES CCC(C)C(=O)c1c(O)cc(O)cc1O; InChIKey ASABIRFQGVWRDC-UHFFFAOYSA-N

Synonyms: (2-methylbutanoyl)phloroglucinol; (2-methylbutyryl)phloroglucinol; 2-methyl-1-(2,4,6-trihydroxyphenyl)-1-butanone; 2-methyl-1-(2,4,6-trihydroxyphenyl)butan-1-one; phlormethylbutanophenone; phlormethylbutyrophenone

KEGG C10709; MetaCyc CPD-19784; ChEBI 134326

Formed in:
- 3 H+ + 3 Malonyl-CoA + 2-Methylbutyryl-CoA => 4 CoA + 3 CO2 + Multifidol (rxn46188)
Consumed in:
- DMAPP + Multifidol => PPi + 4-prenylphlormethylbutanophenone (rxn41210, EC 2.5.1.136)